Equation: formate + A + H(+) = AH2 + CO2
Participants:
- formate: CHEBI:15740; formula CHO2, charge -1; SMILES O=C[O-]
- A [hydrogen acceptor]: CHEBI:13193; formula R, charge 0; SMILES *
- H(+) [hydron]: CHEBI:15378; formula H, charge 1; SMILES [H+]
- AH2 [hydrogen donor]: CHEBI:17499; formula H2R, charge 0; SMILES [H]*[H]
- CO2 [carbon dioxide]: CHEBI:16526; formula CO2, charge 0; SMILES O=C=O
Reaction SMILES (left to right): [H]C(=O)[O-].*.[H+]>>[H]*[H].O=C=O
Status: approved, chemically balanced.

Enzymes curated in Swiss-Prot (1 proteins, 1 organisms):
- Escherichia coli (strain K12): fdhF (P07658; experimental; PMID:16830149, PMID:9036855, PMID:9521673)

Literature: PMID:8626495, PMID:2211698, PMID:9521673

Enzyme classification: EC 1.17.98.4, formate dehydrogenase (acceptor)
Cross-references: EcoCyc RXN0-3281; MetaCyc RXN0-3281; KEGG R09481
Rhea entry RHEA:27290.
